MNXR201446: reaction in the MetaNetX namespace

Reaction: (3,5-dihydroxyphenyl)acetyl-CoA (MNXM1107614) + H2O (WATER) = (3,5-dihydroxyphenyl)acetate (MNXM166103) + H(+) (MNXM1) + CoA (MNXM727276)
Mass and charge balanced.
Compounds:
- (3,5-dihydroxyphenyl)acetyl-CoA (MNXM1107614; chebi:84554), C29H38N7O19P3S, charge -4, SMILES CC(C)(COP(=O)([O-])OP(=O)([O-])OC[C@H]1O[C@@H](N2C=NC3=C2N=CN=C3N)[C@H](O)[C@@H]1OP(=O)([O-])[O-])[C@@H](O)C(=O)NCCC(=O)NCCSC(=O)CC1=CC(O)=CC(O)=C1
- H2O (WATER; mnx:WATER), H2O, charge 0, SMILES [H]O[H]
- (3,5-dihydroxyphenyl)acetate (MNXM166103; chebi:189559), C8H7O4, charge -1, SMILES O=C([O-])CC1=CC(O)=CC(O)=C1
- H(+) (MNXM1; mnx:PROTON), H, charge 1, SMILES [H+]
- CoA (MNXM727276; chebi:57287), C21H32N7O16P3S, charge -4, SMILES CC(C)(COP(=O)([O-])OP(=O)([O-])OC[C@H]1O[C@@H](N2C=NC3=C2N=CN=C3N)[C@H](O)[C@@H]1OP(=O)([O-])[O-])[C@@H](O)C(=O)NCCC(=O)NCCS

The same reaction in each source database:
- Rhea 70415: (3,5-dihydroxyphenyl)acetyl-CoA + H2O = (3,5-dihydroxyphenyl)acetate + CoA + H(+)
